BMP2K (BMP2 inducible kinase)
Signalling relations curated in SPIKE. Organism: Homo sapiens.

- Interacts with: MBP (IP) [PMID 16713569]